Pathway figure: Schematic diagram of our findings
Paper: PCSK9 Loss‐of‐Function Disrupts Cellular Microfilament Network via LIN28A/HES5/JMY Axis in Neural Tube Defects. Xiaoshuai Li, et al. Adv Sci (Weinh). 2025 Nov;12(41). PMC12591174, F7
Possible Homo sapiens genes, matched automatically to the figure's text: PCSK9, JMY, LIN28A

Caption: The schematic diagram of our findings. PCSK9 acts as a molecular chaperone that promotes LIN28A degradation via the lysosomal pathway. Furthermore, LIN28A, an RNA‐binding protein, ultimately affects the expression of JMY by regulating the transcription factor HES5. Aberrant elevation of JMY influences the organization of the cellular microfilament network, thereby impacting cell morphology
